Reversal of chemotherapy resistance in gastric cancer with traditional Chinese medicine as sensitizer: potential mechanism of action
Reversal of chemotherapy resistance in gastric cancer with traditional Chinese medicine as sensitizer: potential mechanism of action. Chencong Zhou, et al. Front Oncol. 2025;15(NA). PMC11882405, F10

The STAT 3 signaling pathway

Automatic matches of the figure's words to Homo sapiens gene names (unchecked): STAT3, SOCS1, BAX
